TAS2R6P (Homo sapiens): relations recorded in Comparative Toxicogenomics Database

TAS2R6P is affected by aristolochic acid A [PMID 33212167].